Pathway figure: Colorectal cancer characterization and therapeutic target prediction based on microRNA expression profile
Paper: Colorectal cancer characterization and therapeutic target prediction based on microRNA expression profile. Peng Xu, et al. Sci Rep. 2016;6:20616. PMC4745004, F8
Possible Homo sapiens genes, matched automatically to the figure's text: BAMBI, SMAD4, IFNG, RBX1, CUL1, SKP1, THBS1, E2F4, PI3, ROCK1, RHOA, FST, NODAL
Possible Mus musculus genes, matched automatically to the figure's text: Bambi, Smad4, tp, ras, Ifng, Rbx1, Cul1, Skp1, Thbs1, E2f4, Smad2, Smad3, tu, Rock1, Rhoa, Fst, Nodal

Caption: . TGF-beta signaling pathway: the display of nine genes on the TGF-beta signaling pathway.
